EC 1.4.1.3: glutamate dehydrogenase [NAD(P)+] (BRENDA) (part 1 of 11)
Synonyms: dehydrogenase, glutamate (nicotinamide adenine dinucleotide (phosphate)), dual-coenzyme specific glutamate dehydrogenase, GDH, GDH1, GDH2, GDH3, GdhA, GDHII, GLDH, GLUD1, GLUD2, GluDH, glutamate dehydrogenase, glutamate dehydrogenase 1, glutamate dehydrogenase 2, glutamic acid dehydrogenase, glutamic dehydrogenase, hGDH1, hGDH2, hGLUD1, hGLUD2, housekeeping glutamate dehydrogenase, L-glutamate dehydrogenase, L-glutamic acid dehydrogenase, Legdh1, Membrane protein 50, MP50, NAD(P)+-dependent glutamate dehydrogenase, NAD(P)-dependent glutamate dehydrogenase, NAD(P)-glutamate dehydrogenase, NAD(P)H-dependent glutamate dehydrogenase, NAD(P)H-utilizing glutamate dehydrogenase
BRENDA pathways: alanine metabolism; glutamate and glutamine metabolism
KEGG pathways: Alanine, aspartate and glutamate metabolism; Microbial metabolism in diverse environments; Nitrogen metabolism; Taurine and hypotaurine metabolism
MetaCyc pathways: 4-aminobutanoate degradation V; GABA shunt I; L-alanine degradation II (to D-lactate); L-alanine degradation IV; L-glutamate biosynthesis I; L-glutamate biosynthesis II; L-glutamate biosynthesis III; L-glutamate degradation I; L-glutamate degradation V (via hydroxyglutarate); L-glutamate degradation X; L-glutamate degradation XI (reductive Stickland reaction); L-ornithine biosynthesis II; ammonia assimilation cycle III; ethene biosynthesis IV (engineered); methylaspartate cycle

Protein:
- Acholeplasma laidlawii, Auxenochlorella pyrenoidosa, Bos taurus, Gallus gallus, Homo sapiens, Lithobates catesbeianus, Rattus norvegicus, Squalus acanthias, Sus scrofa, Anguilla anguilla, Lemna minor, Dictyostelium discoideum, Bacillus subtilis, Bacillus subtilis PCI 219, dogfish, Azospirillum brasilense, Bacteroides fragilis, Bacteroides ovatus, Parabacteroides distasonis, Phocaeicola vulgatus, Saccharolobus solfataricus, Chlamydomonas reinhardtii, Pyrococcus furiosus, Xenopus laevis, Tenebrio molitor, Pyrococcus sp., Pyrococcus horikoshii, Salinibacter ruber, Thermus thermophilus, Thermus thermophilus HB27 / ATCC BAA-163 / DSM 7039, Pyrococcus woesei, Haemonchus contortus, Teladorsagia circumcincta [Smith 1975, Olson 1952, Silverstein 1974, Di Prisco 1974, Hornby 1984, Tang 1992, Beattie 1984, Arnold 1971, Piszkiewicz 1971, Nemat-Gorgani 1977, Di Prisco 1975, Ehmke 1976, Langridge 1977, Kimura 1977, Electricwala 1979, Rife 1980, Graham 1985, McCarthy 1985, Maulik 1986, Kim 1990, Ottolina 1990, Yamamoto 1987b, Schinkinger 1991, Moyano 1992, Robb 1992]
- further papers [Lee 1974, Teller 1988, Rajas 1993, DiRuggiero 1993, Shoemaker 1993, Diruggiero 1995, Lee 1999, Ahn 2000, Thatcher 2001, Fang 2002, Wang 2003, Yoon 2002a, Yoon 2004, Yang 2003, Jang 2003, Lee 2003, Yang 2004, Bonete 2003, Kim 2003, Yoon 2002b, Zaganas 2002b, Zhang 2004, Forde 2005, Choi 2005, Yang 2005]
- further papers [Consalvi 1993, Consalvi 1991, Kravos 2008, Bolivar 2008, Choi 2008, Choi 2007a, Choi 2007b, Kanavouras 2007, Carrigan 2008, Bahi-Buisson 2008, Kravos 2009, Kanavouras 2009, Chik 2008, Zaganas 2009, Facchiano 1995, Yip 1995a, Eggen 1993, Klump 1992, Umair 2012, Tomita 2011, Treberg 2010, Gomes 2013]
- GWE1, a Gram-positive microaerophilic microorganism isolated from from the interior of a sterilization drying oven; uncultured bacterium [Amenabar 2012]
- Richardson's ground squirrel; Urocitellus richardsonii [Thatcher 2001]
- brain isoenzymes 1 and 2, probably encoded by different genes; Bos taurus [Choi 1999]
- enhanced ammonium concentrations and a reduced carbon supply induce the enzyme activity; Sphagnum fallax [Heeschen 1997]
- glutamate dehydrogenase 1 and 2; Glycine max [Mc Kenzie 1981a, Mc Kenzie 1981b]
- high activity-form and low-activity form; Bacteroides fragilis [Saito 1988]
- membrane-bound enzyme exhibits microtubule-binding activity; Sus scrofa [Rajas 1993]
- pea; Pisum sativum [Tsenova 1972]
- sp. KOD1, hyperthermophilic archeon isolated from kodakara island, japan; Pyrococcus [Rahman 1998]
- strain DSM 158; Cereibacter sphaeroides [Engelhardt 1978]
- strictly anaerobic bacterium; Bacteroides fragilis [Yamamoto 1987a]
- tuna; Thunnus thynnus [Smith 1975, Veronese 1976]
- two human isozymes hGDH1 and hGDH2, genes GLUD1 and GLUD2; Homo sapiens [BRENDA reference 725866]
- A0A1V1FMC4; Streptococcus equinus [Ando 2016]
- GDH1 (Q43314) (AND Q38946 alpha and beta subunits, encoded by GDH1 and GDH2); Arabidopsis thaliana [Suzuki 2021]
- GDH2 (Q38946), GDH1 (Q43314), GSH3 (Q9S7A0); Arabidopsis thaliana [Marchi 2014]
- GDHA (O04937), GDHB (Q9LEC8) (GDHA (O04937): isoform GdhA; GDHB (Q9LEC8): isoform GdhB); Nicotiana plumbaginifolia [Terce-Laforgue 2013]
- gdhA (O59650); Thermococcus kodakarensis [Abd Rahman 1997, Yokooji 2013]
- gdhA (O74024); Thermococcus profundus [Higuchi 1999, Nakasako 2001]
- gdhA (P80319); Pyrococcus furiosus [Chiaraluce 1997, Maras 1994, Yip 1995b, Britton 1995, Lee 2002, Adams 2001]
- gdhA (P96110); Thermotoga maritima, Thermotoga maritima DSM 3109 [Knapp 1997]
- gdhA (Q56304); Thermococcus litoralis, Thermococcus litoralis DSM 5473 [Britton 1999, Britton 1995, Lee 2002]
- gdhA-2 (P80053); Saccharolobus solfataricus, Saccharolobus solfataricus MT-4 / DSM 5833 [Maras 1992]
- GDHB (Q9LEC8) (isoform GdhB); Nicotiana plumbaginifolia [Marchi 2021]
- GLUD1 (P00367); Homo sapiens [Zaganas 2002a, Smith 2002]
- GLUD1 (P00367), GLUD2 (P49448); Homo sapiens [Plaitakis 2003, Pajecka 2014, Spanaki 2017, Plaitakis 2017, Dimovasili 2021]
- Glud1 (P10860); Rattus norvegicus [Islam 2010, Vazquez-Martinez 2017]
- Glud1 (P10860) (precursor); Rattus norvegicus [Hamelin 2007]
- Glud1 (P26443); Mus musculus [Pajecka 2014]
- Glud1 (P26443) (super-ovulating C57BL6/SJL hybrid mice, gene GlUD1); Mus musculus, Mus musculus C57BL/6J x SJL [Bao 2009]
- Q93IM2 (subunit GdhA); Thermus thermophilus [Tomita 2019]

References:
[Smith 1975] Smith, E.L.; Austen, B.M.; Blumenthal, K.M.; Nyc, J.F. Glutamate dehydrogenase (1975), The Enzymes, 3rd Ed. (Boyer, P. D. , ed. ), 11, 293-367.
[Olson 1952] Olson, J.A.; Anfinsen, C.B. The crystallization and characterization of L-glutamate acid dehydrogenase (1952), J. Biol. Chem., 197, 67-79.
[Tsenova 1972] Tsenova, E.N. Isolation and properties of glutamate dehydrogenase from pea chloroplasts (1972), Enzymologia, 43, 397-408.
[Silverstein 1974] Silverstein, E. Equilibrium kinetic study of bovine liver glutamate dehydrogenase at high pH (1974), Biochemistry, 13, 3750-3754.
[Di Prisco 1974] Di Prisco, G.; Garofano, F. Purification and some properties of glutamate dehydrogenase from ox liver nuclei (1974), Biochem. Biophys. Res. Commun., 58, 683-689.
[Hornby 1984] Hornby, D.P.; Aitchison, M.J.; Engel, P.C. The kinetic mechanism of ox liver glutamate dehydrogenase in the presence of the allosteric effector ADP. The oxidative deamination of L-glutamate (1984), Biochem. J., 223, 161-168.
[Tang 1992] Tang, M.Q.; Ando, S.; Yamada, S.; Hayashi, S. The trypsin-catalyzed activation of glutamate dehydrogenase purified from eel liver (1992), J. Biochem., 111, 655-661.
[Beattie 1984] Beattie, R.E.; Graham, L.D.; Griffin, T.O.; Tipton, K.F. Purification of NAD+-dependent dehydrogenases by affinity precipitation with adipo-N2,N2-dihydrazzidobis-(N6-carboxymethyl-NAD+) (bis-NAD+) (1984), Biochem. Soc. Trans., 12, 433.
[Arnold 1971] Arnold, H.; Maier, K.P. Glutamate dehydrogenase from rat liver (1971), Biochim. Biophys. Acta, 251, 133-140.
[Piszkiewicz 1971] Piszkiewicz, D.; Smith, E.L. Bovine liver glutamate dehydrogenase. Equilibria and kinetics of inactivation by pyridoxal (1971), Biochemistry, 10, 4538-4544.
[Nemat-Gorgani 1977] Nemat-Gorgani, M.; Dodd, G. The interaction of phospholipid membranes and detergents with glutamate dehydrogenase (1977), Eur. J. Biochem., 74, 129-137.
[Di Prisco 1975] Di Prisco, G. Effect of pH and ionic strength on the catalytic and allosteric properties of native and chemically modified ox liver mitochondrial glutamate dehydrogenase (1975), Arch. Biochem. Biophys., 171, 604-612.
[Ehmke 1976] Ehmke, A.; Hartmann, T. Properties of glutamate dehydrogenase from Lemna minor (1976), Phytochemistry, 15, 1611-1617.
[Langridge 1977] Langridge, W.H.R.; Komuniecki, P.; DeToma, F.J. Isolation and regulatory properties of two glutamate dehydrogenases from the cellular slime mold Dictyostelium discoideum (1977), Arch. Biochem. Biophys., 178, 581-587.
[Veronese 1976] Veronese, F.M.; Bevilacqua, R.; Boccu, E.; Brown, D.M. Purification, characteristics and sequence of a peptide containing an essential lysine residue (1976), Biochim. Biophys. Acta, 445, 1-13.
[Mc Kenzie 1981a] Mc Kenzie, E.A.; Copeland, L.; Lees, E.M. Glutamate dehydrogenase activity in developing soybean seed: kinetic properties of three forms of the enzyme (1981), Arch. Biochem. Biophys., 212, 298-305.
[Mc Kenzie 1981b] Mc Kenzie, E.A.; Lees, E.M. Glutamate dehydrogenase activity in developing soybean seed: isolation and characterization of three forms of the enzyme (1981), Arch. Biochem. Biophys., 212, 290-297.
[Engelhardt 1978] Engelhardt, H.; Klemme, J.H. Characterization of an allosteric, nucleotide-unspecific glutamate dehydrogenase from Rhodopseudomonas sphaeroides (1978), FEMS Microbiol. Lett., 3, 287-290.
[Kimura 1977] Kimura, K.; Miyakawa, A.; Imai, T.; Sasakawa, T. Glutamate dehydrogenase from Bacillus subtilis PCI 219. I. Purification and properties (1977), J. Biochem., 81, 467-476.
[Electricwala 1979] Electricwala, A.H.; Dickinson, F.M. Kinetic studies of dogfish liver glutamate dehydrogenase (1979), Biochem. J., 177, 449-459.
[Rife 1980] Rife, J.E.; Cleland, W.W. Kinetic mechanism of glutamate dehydrogenase (1980), Biochemistry, 19, 2321-2328.
[Graham 1985] Graham, L.D.; Griffin, T.O.; Beatty, R.E.; McCarthy, A.D.; Tipton, K.F. Purification of liver glutamate dehydrogenase by affinity precipitation and studies on its denaturation (1985), Biochim. Biophys. Acta, 828, 266-269.
[McCarthy 1985] McCarthy, A.D.; Tipton, K.F. Ox glutamate dehydrogenase. Comparison of the kinetic properties of native and proteolysed preparations (1985), Biochem. J., 230, 95-99.
[Maulik 1986] Maulik, P.; Ghosh, S. NADPH/NADH-dependent cold-labile glutamate dehydrogenase in Azospirillum brasilense. Purification and properties (1986), Eur. J. Biochem., 155, 595-602.
[Kim 1990] Kim, H.; Haley, B.E. Synthesis and properties of 2-azido-NAD+. A study of interaction with glutamate dehydrogenase (1990), J. Biol. Chem., 265, 3636-3641.
[Ottolina 1990] Ottolina, G.; Carrea, G.; Riva, S. Coenzymatic properties of low molecular-weight and macromolecular N6-derivatives of NAD+ and NADP+ with dehydrogenases of interest for organic synthesis (1990), Enzyme Microb. Technol., 12, 596-602.
[Yamamoto 1987a] Yamamoto, I.; Abe, A.; Ishimoto, M. Properties of glutamate dehydrogenase purified from Bacteroides fragilis (1987), J. Biochem., 101, 1391-1397.
[Yamamoto 1987b] Yamamoto, I.; Saito, H.; Ishimoto, M. Comparison of properties of glutamate dehydrogenases in members of the Bacteroides fragilis group (1987), J. Gen. Appl. Microbiol., 33, 429-436.
[Saito 1988] Saito, H.; Yamamoto, I.; Ishimoto, M. Reversible inactivation of glutamate dehydrogenase in Bacteroides fragilis: purification and characterization of high activity- and low activity-enzymes (1988), J. Gen. Appl. Microbiol., 34, 377-385.
[Schinkinger 1991] Schinkinger, M.F.; Redl, B.; Stöffler, G. Purification and properties of an extreme thermostable glutamate dehydrogenase from the archaebacterium Sulfolobus solfataricus (1991), Biochim. Biophys. Acta, 1073, 142-148.
[Moyano 1992] Moyano, E.; Cardenas, J.; Munoz-Blanco, J. Purification and properties of three NAD(P)+ isozymes of L-glutamate dehydrogenase of Chlamydomonas reinhardtii (1992), Biochim. Biophys. Acta, 1119, 63-68.
[Robb 1992] Robb, F.T.; Park, J.B.; Adams, M.W.W. Characterization of an extremely thermostable glutamate dehydrogenase: a key enzyme in the primary metabolism of the hyperthermophilic archaebacterium, Pyrococcus furiosus (1992), Biochim. Biophys. Acta, 1120, 267-272.
[Lee 1974] Lee, A.R.; Balinsky, J.B. A kinetic study of glutamate dehydrogenase from xenopus laevis (1974), Int. J. Biochem., 5, 795-805.
[Teller 1988] Teller, J.K. Purification and some properties of glutamate dehydrogenase from the mealworm fat body (1988), Insect Biochem., 18, 101-106.
[Rajas 1993] Rajas, F.; Rousset, B. A membrane-bound form of glutamate dehydrogenase possesses an ATP-dependent high-affinity microtubule-binding activity (1993), Biochem. J., 295, 447-455.
[DiRuggiero 1993] DiRuggiero, J.; Robb, F.T.; Jagus, R.; Klump, H.H.; Borges, K.M.; Kessel, M.; Mai, X.; Adams, M.W.W. Characterization, cloning, and in vitro expression of the extremely thermostable glutamate dehydrogenase from the hyperthermophilic archaeon, ES4 (1993), J. Biol. Chem., 268, 17767-17774.
[Shoemaker 1993] Shoemaker, M.T.; Haley, B.E. Identification of a guanine binding domain peptide of the GTP binding site of glutamate dehydrogenase: Isolation with metal-chelate affinity chromatography (1993), Biochemistry, 32, 1883-1890.
[Diruggiero 1995] Diruggiero, J.; Robb, F.T. Expression and in vitro assembly of recombinant glutamate dehydrogenase from the hyperthermophilic archaeon Pyrococcus furiosus (1995), Appl. Environ. Microbiol., 61, 159-164.
[Heeschen 1997] Heeschen, V.; Gerendas, J.; Richter, C.P.; Rudolph, H. Glutamate dehydrogenase of Sphagnum (1997), Phytochemistry, 45, 881-887.
[Rahman 1998] Rahman, R.N.Z.A.; Fujiwara, S.; Takagi, M.; Imanaka, T. Sequence analysis of glutamate dehydrogenase (GDH) from the hyperthermophilic archaeon Pyrococcus sp. KOD1 and comparison of the enzymic characteristics of native and recombinant GDHs (1998), Mol. Gen. Genet., 257, 338-347.
[Choi 1999] Choi, S.Y.; Hong, J.W.; Song, M.S.; Jeon, S.G.; Bahn, J.H.; Lee, B.R.; Ahn, J.Y.; Cho, S.W. Different antigenic reactivities of bovine brain glutamate dehydrogenase isoproteins (1999), J. Neurochem., 72, 2162-2169.
[Lee 1999] Lee, W.K.; Shin, S.; Cho, S.S.; Park, J.S. Purification and characterization of glutamate dehydrogenase as another isoprotein binding to the membrane of rough endoplasmic reticulum (1999), J. Cell. Biochem., 76, 244-253.
[Ahn 2000] Ahn, J.Y.; Lee, K.S.; Choi, S.Y.; Cho, S.W. Regulatory properties of glutamate dehydrogenase from Sulfolobus solfataricus (2000), Mol. Cells, 10, 25-31.
[Thatcher 2001] Thatcher, B.J.; Storey, K.B. Glutamate dehydrogenase from liver of euthermic and hibernating Richardson's ground squirrels: Evidence for two distinct enzyme forms (2001), Biochem. Cell Biol., 79, 11-19.
[Fang 2002] Fang, J.; Hsu, B.Y.L.; MacMullen, C.M.; Poncz, M.; Smith, T.J.; Stanley, C.A. Expression, purification and characterization of human glutamate dehydrogenase (GDH) allosteric regulatory mutations (2002), Biochem. J., 363, 81-87.
[Wang 2003] Wang, S.; Feng, Y.; Zhang, Z.; Zheng, B.; Li, N.; Cao, S.; Matsui, I.; Kosugi, Y. Heat effect on the structure and activity of the recombinant glutamate dehydrogenase from a hyperthermophilic archaeon (2003), Arch. Biochem. Biophys., 411, 56-62.
[Yoon 2002a] Yoon, H.Y.; Lee, E.Y.; Cho, S.W. Cassette mutagenesis and photoaffinity labeling of adenine binding domain of ADP regulatory site within human glutamate dehydrogenase (2002), Biochemistry, 41, 6817-6823.
[Yoon 2004] Yoon, H.Y.; Cho, E.H.; Yang, S.J.; Lee, H.J.; Huh, J.W.; Choi, M.M.; Cho, S.W. Reactive amino acid residues involved in glutamate-binding of human glutamate dehydrogenase isozymes (2004), Biochimie, 86, 261-267.
[Yang 2003] Yang, S.J.; Huh, J.W.; Lee, J.E.; Choi, S.Y.; Kim, T.U.; Cho, S.W. Inactivation of human glutamate dehydrogenase by aluminum (2003), Cell. Mol. Life Sci., 60, 2538-2546.
[Jang 2003] Jang, S.H.; Kim, A.Y.; Bahn, J.H.; Eum, W.S.; Kim, D.W.; Park, J.; Lee, K.S.; Kang, T.C.; Won, M.H.; Kang, J.H.; Kwon, O.S.; Yoon, H.Y.; Lee, E.Y.; Cho, S.W.; Choi, S.Y. Human glutamate dehydrogenase is immunologically distinct from other mammalian orthologues (2003), Exp. Mol. Med., 35, 249-256.
[Lee 2003] Lee, E.Y.; Huh, J.W.; Yang, S.J.; Choi, S.Y.; Cho, S.W.; Choi, H.J. Histidine 454 plays an important role in polymerization of human glutamate dehydrogenase (2003), FEBS Lett., 540, 163-166.
[Yang 2004] Yang, S.J.; Huh, J.W.; Hong, H.N.; Kim, T.U.; Cho, S.W. Important role of Ser443 in different thermal stability of human glutamate dehydrogenase isozymes (2004), FEBS Lett., 562, 59-64.
[Bonete 2003] Bonete, M.J.; Perez-Pomares, F.; Diaz, S.; Ferrer, J.; Oren, A. Occurrence of two different glutamate dehydrogenase activities in the halophilic bacterium Salinibacter ruber (2003), FEMS Microbiol. Lett., 226, 181-186.
[Kim 2003] Kim, D.W.; Eum, W.S.; Jang, S.H.; Yoon, C.S.; Kim, Y.H.; Choi, S.H.; Choi, H.S.; Kim, S.Y.; Kwon, H.Y.; Kang, J.H.; Kwon, O.s.; Cho, S.w.; Park, J.; Choi, S.Y. Molecular gene cloning, expression, and characterization of bovine brain glutamate dehydrogenase (2003), J. Biochem. Mol. Biol., 36, 545-551.
[Zaganas 2002a] Zaganas, I.; Plaitakis, A. Single amino acid substitution (G456A) in the vicinity of the GTP binding domain of human housekeeping glutamate dehydrogenase markedly attenuates GTP inhibition and abolishes the cooperative behavior of the enzyme (2002), J. Biol. Chem., 277, 26422-26428.
[Yoon 2002b] Yoon, H.Y.; Cho, E.H.; Kwon, H.Y.; Choi, S.Y.; Cho, S.W. Importance of glutamate 279 for the coenzyme binding of human glutamate dehydrogenase (2002), J. Biol. Chem., 277, 41448-41454.
[Zaganas 2002b] Zaganas, I.; Spanaki, C.; Karpusas, M.; Plaitakis, A. Substitution of Ser for Arg-443 in the regulatory domain of human housekeeping (GLUD1) glutamate dehydrogenase virtually abolishes basal activity and markedly alters the activation of the enzyme by ADP and L-leucine (2002), J. Biol. Chem., 277, 46552-46558.
[Zhang 2004] Zhang, X.; Vincent, A.S.; Halliwell, B.; Wong, K.P. A mechanism of sulfite neurotoxicity: direct inhibition of glutamate dehydrogenase (2004), J. Biol. Chem., 279, 43035-43045.
[Smith 2002] Smith, T.J.; Schmidt, T.; Fang, J.; Wu, J.; Siuzdak, G.; Stanley, C.A. The structure of apo human glutamate dehydrogenase details subunit communication and allostery (2002), J. Mol. Biol., 318, 765-777.
[Plaitakis 2003] Plaitakis, A.; Spanaki, C.; Mastorodemos, V.; Zaganas, I. Study of structure-function relationships in human glutamate dehydrogenases reveals novel molecular mechanisms for the regulation of the nerve tissue-specific (GLUD2) isoenzyme (2003), Neurochem. Int., 43, 401-410.
[Forde 2005] Forde, J.; Oakey, L.; Jennings, L.; Mulcahy, P. Fundamental differences in bioaffinity of amino acid dehydrogenases for N6- and S6-linked immobilized cofactors using kinetic-based enzyme-capture strategies (2005), Anal. Biochem., 338, 102-112.
[Choi 2005] Choi, M.M.; Huh, J.W.; Yang, S.J.; Cho, E.H.; Choi, S.Y.; Cho, S.W. Identification of ADP-ribosylation site in human glutamate dehydrogenase isozymes (2005), FEBS Lett., 579, 4125-4130.
[Yang 2005] Yang, S.J.; Cho, E.H.; Choi, M.M.; Lee, H.J.; Huh, J.W.; Choi, S.Y.; Cho, S.W. Critical role of the cysteine 323 residue in the catalytic activity of human glutamate dehydrogenase isozymes (2005), Mol. Cell, 19, 97-103.
[Consalvi 1993] Consalvi, V.; Chiaraluce, R.; Politi, L.; Pasquo, A.; De Rosa, M.; Scandurra, R. Glutamate dehydrogenase from the thermoacidophilic archaebacterium Sulfolobus solfataricus: studies on thermal and guanidine-dependent inactivation. (1993), Biochim. Biophys. Acta, 1202, 207-215.
[Consalvi 1991] Consalvi, V.; Chiaraluce, R.; Politi, L.; Gambacorta, A.; De Rosa, M.; Scandurra, R. Glutamate dehydrogenase from the thermoacidophilic archaebacterium Sulfolobus solfataricus. (1991), Eur. J. Biochem., 196, 459-467.
[Kravos 2008] Kravos, M.; Malesic, I. Kinetics and isoforms of serum glutamate dehydrogenase in alcoholics (2008), Alcohol Alcohol., 43, 281-286.
[Bolivar 2008] Bolivar, J.M.; Cava, F.; Mateo, C.; Rocha-Martin, J.; Guisan, J.M.; Berenguer, J.; Fernandez-Lafuente, R. Immobilization-stabilization of a new recombinant glutamate dehydrogenase from Thermus thermophilus (2008), Appl. Microbiol. Biotechnol., 80, 49-58.
[Choi 2008] Choi, M.M.; Hwang, E.Y.; Kim, E.A.; Huh, J.W.; Cho, S.W. Identification of amino acid residues responsible for different GTP preferences of human glutamate dehydrogenase isozymes (2008), Biochem. Biophys. Res. Commun., 368, 742-747.
[Hamelin 2007] Hamelin, M.; Mary, J.; Vostry, M.; Friguet, B.; Bakala, H. Glycation damage targets glutamate dehydrogenase in the rat liver mitochondrial matrix during aging (2007), FEBS J., 274, 5949-5961.
[Choi 2007a] Choi, M.M.; Kim, E.A.; Choi, S.Y.; Kim, T.U.; Cho, S.W.; Yang, S.J. Inhibitory properties of nerve-specific human glutamate dehydrogenase isozyme by chloroquine (2007), J. Biochem. Mol. Biol., 40, 1077-1082.
[Choi 2007b] Choi, M.M.; Kim, E.A.; Yang, S.J.; Choi, S.Y.; Cho, S.W.; Huh, J.W. Amino acid changes within antenna helix are responsible for different regulatory preferences of human glutamate dehydrogenase isozymes (2007), J. Biol. Chem., 282, 19510-19517.
[Kanavouras 2007] Kanavouras, K.; Mastorodemos, V.; Borompokas, N.; Spanaki, C.; Plaitakis, A. Properties and molecular evolution of human GLUD2 (neural and testicular tissue-specific) glutamate dehydrogenase (2007), J. Neurosci. Res., 85, 1101-1109.
[Carrigan 2008] Carrigan, J.B.; Engel, P.C. The structural basis of proteolytic activation of bovine glutamate dehydrogenase (2008), Protein Sci., 17, 1346-1353.
[Bahi-Buisson 2008] Bahi-Buisson, N.; El Sabbagh, S.; Soufflet, C.; Escande, F.; Boddaert, N.; Valayannopoulos, V.; Bellane-Chantelot, C.; Lascelles, K.; Dulac, O.; Plouin, P.; de Lonlay, P. Myoclonic absence epilepsy with photosensitivity and a gain of function mutation in glutamate dehydrogenase (2008), Seizure, 17, 658-664.
[Kravos 2009] Kravos, M.; Malesic, I. Changes in leukocyte Glutamate Dehydrogenase activity in alcoholics upon break in alcohol consumption (2009), Clin. Biochem., 43, 272-277.
[Islam 2010] Islam, M.M.; Nautiyal, M.; Wynn, R.M.; Mobley, J.A.; Chuang, D.T.; Hutson, S.M. The branched chain amino acid (BCAA) metabolon: Interaction of glutamate dehydrogenase with the mitochondrial branched chain aminotransferase (BCATm) (2010), J. Biol. Chem., 285, 265-276.
[Kanavouras 2009] Kanavouras, K.; Borompokas, N.; Latsoudis, H.; Stagourakis, A.; Zaganas, I.; Plaitakis, A. Mutations in human GLUD2 glutamate dehydrogenase affecting basal activity and regulation (2009), J. Neurochem., 109 Suppl 1, 167-173.
[Chik 2008] Chik, K.K.; Chan, C.W.; Lam, C.W.; Ng, K.L. Hyperinsulinism and hyperammonaemia syndrome due to a novel missense mutation in the allosteric domain of the glutamate dehydrogenase 1 gene (2008), J. Paediatr. Child Health, 44, 517-519.
[Zaganas 2009] Zaganas, I.; Kanavouras, K.; Mastorodemos, V.; Latsoudis, H.; Spanaki, C.; Plaitakis, A. The human GLUD2 glutamate dehydrogenase: localization and functional aspects (2009), Neurochem. Int., 55, 52-63.
[Bao 2009] Bao, X.; Pal, R.; Hascup, K.N.; Wang, Y.; Wang, W.T.; Xu, W.; Hui, D.; Agbas, A.; Wang, X.; Michaelis, M.L.; Choi, I.Y.; Belousov, A.B.; Gerhardt, G.A.; Michaelis, E.K. Transgenic expression of Glud1 (glutamate dehydrogenase 1) in neurons: in vivo model of enhanced glutamate release, altered synaptic plasticity, and selective neuronal vulnerability (2009), J. Neurosci., 29, 13929-13944.
[Facchiano 1995] Facchiano, A.M.; Ragone, R.; Consalvi, V.; Scandurra, R.; De Rosa, M.; Colonna, G. Molecular properties of glutamate dehydrogenase from the extreme thermophilic archaebacterium Sulfolobus solfataricus (1995), Biochim. Biophys. Acta, 1251, 170-176.
[Maras 1992] Maras, B.; Consalvi, V.; Chiaraluce, R.; Politi, L.; De Rosa, M.; Bossa, F.; Scandurra, R.; Barra, D. The protein sequence of glutamate dehydrogenase from Sulfolobus solfataricus, a thermoacidophilic archaebacterium. Is the presence of N-epsilon-methyllysine related to thermostability? (1992), Eur. J. Biochem., 203, 81-87.
[Yip 1995a] Yip, K.S.; Baker, P.J.; Britton, K.L.; Engel, P.C.; Rice, D.W.; Sedelnikova, S.E.; Stillman, T.J.; Pasquo, A.; Chiaraluce, R.; Consalvi, V.; Scandurra, R. Crystallization of the NAD(P)-dependent glutamate dehydrogenase from the hyperthermophile Pyrococcus furiosus (1995), Acta Crystallogr. Sect. D, 51, 240-242.
[Chiaraluce 1997] Chiaraluce, R.; Schwerdtfeger, R.M.; Scandurra, R.; Antranikian, G.; Consalvi, V. Acid-induced disassembly of glutamate dehydrogenase from the hyperthermophilic archaeon Pyrococcus furiosus occurs below pH 2.0 (1997), Eur. J. Biochem., 247, 224-230.
[Eggen 1993] Eggen, R.; Geerling, A.; Waldkotter, K.; Antranikian, G.; De Vos, M. The glutamate dehydrogenase-encoding gene of the hyperthermophilic archaeon Pyrococcus furiosus: Sequence, transcription and analysis of the deduced amino acid sequence (1993), Gene, 132, 143-158.
[Klump 1992] Klump, H.; Di Ruggiero, J.; Kessel, M.; Park, J.B.; Adams, M.W.; Robb, F.T. Glutamate dehydrogenase from the hyperthermophile Pyrococcus furiosus. Thermal denaturation and activation (1992), J. Biol. Chem., 267, 22681-22685.
[Britton 1999] Britton, K.L.; Yip, K.S.; Sedelnikova, S.E.; Stillman, T.J.; Adams, M.W.; Ma, K.; Maeder, D.L.; Robb, F.T.; Tolliday, N.; Vetriani, C.; Rice, D.W.; Baker, P.J. Structure determination of the glutamate dehydrogenase from the hyperthermophile Thermococcus litoralis and its comparison with that from Pyrococcus furiosus (1999), J. Mol. Biol., 293, 1121-1132.
[Maras 1994] Maras, B.; Valiante, S.; Chiaraluce, R.; Consalvi, V.; Politi, L.; de Rosa, M.; Bossa, F.; Scandurra, R.; Barra, D. The amino acid sequence of glutamate dehydrogenase from Pyrococcus furiosus, a hyperthermophilic archaebacterium (1994), J. Protein Chem., 13, 253-259.
[Yip 1995b] Yip, K.S.; Stillman, T.J.; Britton, K.L.; Artymiuk, P.J.; Baker, P.J.; Sedelnikova, S.E.; Engel, P.C., Pasquo, A.; Chiaraluce, R.; Consalvi, V.; et al. The structure of Pyrococcus furiosus glutamate dehydrogenase reveals a key role for ion-pair networks in maintaining enzyme stability at extreme temperatures (1995), Structure, 15, 1147-1158.
[Abd Rahman 1997] Abd Rahman, R.N.; Fujiwara, S.; Takagi, M.; Kanaya, S.; Imanaka, T. Effect of heat treatment on proper oligomeric structure formation of thermostable glutamate dehydrogenase from a hyperthermophilic archaeon (1997), Biochem. Biophys. Res. Commun., 241, 646-652.
[Amenabar 2012] Amenabar, M.J.; Blamey, J.M. Purification and characterization of a thermostable glutamate dehydrogenase from a thermophilic bacterium isolated from a sterilization drying oven (2012), BMB Rep., 45, 91-95.
[Umair 2012] Umair, S.; Knight, J.S.; Patchett, M.L.; Bland, R.J.; Simpson, H.V. Nucleotide allosteric regulation of the glutamate dehydrogenases of Teladorsagia circumcincta and Haemonchus contortus (2012), Comp. Biochem. Physiol. B, 161, 255-260.
[Tomita 2011] Tomita, T.; Kuzuyama, T.; Nishiyama, M. Structural basis for leucine-induced allosteric activation of glutamate dehydrogenase (2011), J. Biol. Chem., 286, 37406-37413.
[BRENDA reference 725866] BRENDA reference 725866 
[Treberg 2010] Treberg, J.R.; Brosnan, M.E.; Brosnan, J.T. The simultaneous determination of NAD(H) and NADP(H) utilization by glutamate dehydrogenase (2010), Mol. Cell. Biochem., 344, 253-259.
[Higuchi 1999] Higuchi, S.; Nakasako, M.; Kudo, T. Crystallization and preliminary x-ray diffraction studies of hyperthermostable glutamate dehydrogenase from Thermococcus profundus (1999), Acta Crystallogr. Sect. D, 55, 1917-1919.
[Nakasako 2001] Nakasako, M.; Fujisawa, T.; Adachi, S.; Kudo, T.; Higuchi, S. Large-scale domain movements and hydration structure changes in the active-site cleft of unligated glutamate dehydrogenase from Thermococcus profundus studied by cryogenic X-ray crystal structure analysis and small-angle X-ray scattering (2001), Biochemistry, 40, 3069-3079.
[Ando 2016] Ando, T.; Sugawara, Y.; Nishio, R.; Murakami, M.; Isogai, E.; Yoneyama, H. Cloning and characterization of the glutamate dehydrogenase gene in Streptococcus bovis (2016), Anim. Sci. J., 88, 1027-1033 .
[Vazquez-Martinez 2017] Vazquez-Martinez, O.; Mendez, I.; Turrubiate, I.; Valente-Godinez, H.; Perez-Mendoza, M.; Garcia-Tejada, P.; Diaz-Munoz, M. Restricted feeding modulates the daily variations of liver glutamate dehydrogenase activity, expression, and histological location (2017), Exp. Biol. Med. (Maywood), 242, 945-952 .
[Gomes 2013] Gomes, S.; Dolezalova, J.; Araujo, A.; Couto, C.; Montenegro, M. Glutamate sol-gel amperometric biosensor based on co-immobilised NADP + and glutamate dehydrogenase (2013), J. Anal. Chem., 68, 794-800 .
[Yokooji 2013] Yokooji, Y.; Sato, T.; Fujiwara, S.; Imanaka, T.; Atomi, H. Genetic examination of initial amino acid oxidation and glutamate catabolism in the hyperthermophilic archaeon Thermococcus kodakarensis (2013), J. Bacteriol., 195, 1940-1948 .
[Pajecka 2014] Pajecka, K.; Nielsen, C.W.; Hauge, A.; Zaganas, I.; Bak, L.K.; Schousboe, A.; Plaitakis, A.; Waagepetersen, H.S. Glutamate dehydrogenase isoforms with N-terminal (His)6- or FLAG-tag retain their kinetic properties and cellular localization (2014), Neurochem. Res., 39, 487-499 .
[Spanaki 2017] Spanaki, C.; Kotzamani, D.; Plaitakis, A. Widening spectrum of cellular and subcellular expression of human GLUD1 and GLUD2 glutamate dehydrogenases suggests novel functions (2017), Neurochem. Res., 42, 92-107 .
[Terce-Laforgue 2013] Terce-Laforgue, T.; Bedu, M.; Dargel-Grafin, C.; Dubois, F.; Gibon, Y.; Restivo, F.M.; Hirel, B. Resolving the role of plant glutamate dehydrogenase II. Physiological characterization of plants overexpressing the two enzyme subunits individually or simultaneously (2013), Plant Cell Physiol., 54, 1635-1647 .
[Marchi 2014] Marchi, L.; Polverini, E.; Degola, F.; Baruffini, E.; Restivo, F.M. Glutamate dehydrogenase isoenzyme 3 (GDH3) of Arabidopsis thaliana is less thermostable than GDH1 and GDH2 isoenzymes (2014), Plant Physiol. Biochem., 83, 225-231 .
[Britton 1995] Britton, K.; Baker, P.; Borges, K.; Engel, P.; Pasquo, A.; Rice, D.; Robb, F.; Scandurra, R.; Stillman, T.; Yip, K. Insights into thermal stability from a comparison of the glutamate dehydrogenases from Pyrococcus furiosus and Thermococcus litoralis (1995), Eur. J. Biochem., 229, 688-695 .
[Lee 2002] Lee, M.; González, J.; Robb, F. Extremely thermostable glutamate dehydrogenase (GDH) from the freshwater archaeon Thermococcus waiotapuensis Cloning and comparison with two marine hyperthermophilic GDHs (2002), Extremophiles, 6, 151-159 .
[Adams 2001] Adams, M.; Holden, J.; Menon, A.; Schut, G.; Grunden, A.; Hou, C.; Hutchins, A.; Jenney F.E., J.; Kim, C.; Ma, K.; Pan, G.; Roy, R.; Sapra, R.; Story, S.; Verhagen, M. Key role for sulfur in peptide metabolism and in regulation of three hydrogenases in the hyperthermophilic archaeon Pyrococcus furiosus (2001), J. Bacteriol., 183, 716-724 .
[Knapp 1997] Knapp, S.; De Vos, W.; Rice, D.; Ladenstein, R. Crystal structure of glutamate dehydrogenase from the hyperthermophilic eubacterium Thermotoga maritima at 3.0 A resolution (1997), J. Mol. Biol., 267, 916-932 .
[Tomita 2019] Tomita, T.; Matsushita, H.; Yoshida, A.; Kosono, S.; Yoshida, M.; Kuzuyama, T.; Nishiyama, M. Glutamate dehydrogenase from Thermus thermophilus is activated by AMP and leucine as a complex with catalytically inactive adenine phosphoribosyltransferase homolog (2019), J. Bacteriol., 201, e00710-18 .
[Suzuki 2021] Suzuki, A. Glutamate synthase and amino acid synthesis in higher plants (2021), Adv. Bot. Res., 100, 129 .
[Plaitakis 2017] Plaitakis, A.; Kalef-Ezra, E.; Kotzamani, D.; Zaganas, I.; Spanaki, C. The glutamate dehydrogenase pathway and its roles in cell and tissue biology in health and disease (2017), Biology, 6, 11 .
[Dimovasili 2021] Dimovasili, C.; Fadouloglou, V.E.; Kefala, A.; Providaki, M.; Kotsifaki, D.; Kanavouras, K.; Sarrou, I.; Plaitakis, A.; Zaganas, I.; Kokkinidis, M. Crystal structure of glutamate dehydrogenase 2, a positively selected novel human enzyme involved in brain biology and cancer pathophysiology (2021), J. Neurochem., 157, 802-815 .
[Marchi 2021] Marchi, L.; Degola, F.; Baruffini, E.; Restivo, F.M. How to easily detect plant NADH-glutamate dehydrogenase (GDH) activity? A simple and reliable in planta procedure suitable for tissues, extracts and heterologous microbial systems (2021), Plant Sci., 304, 110714 .